An enzyme class
Reactions measured:
- H2O + 6-Phospho-beta-D-galactoside <-> Alcohol + D-Galactose 6-phosphate
- H2O + Lactose 6-phosphate <-> beta-D-Glucose + D-Galactose 6-phosphate
- H2O + 4-Nitrophenyl beta-D-glucopyranoside 6-phosphate <-> D-Glucose 6-phosphate + p-Nitrophenol
- H2O + o-Nitrophenyl-beta-D-galactoside <-> beta-D-Galactose + o-Nitrophenol
- H2O + o-Nitrophenyl beta-D-galactopyranoside 6-phosphate <-> D-Galactose 6-phosphate + o-Nitrophenol
- H2O + o-Nitrophenyl beta-D-glucopyranoside 6-phosphate <-> D-Glucose 6-phosphate + o-Nitrophenol
- H2O + p-Nitrophenyl beta-D-galactopyranoside 6-phosphate <-> D-Galactose 6-phosphate + p-Nitrophenol

EC 3.2.1.85, 6-phospho-beta-galactosidase (SABIO-RK enzyme)
Other names: 6-phospho-beta-D-galactoside 6-phosphogalactohydrolase; phospho-beta-galactosidase; beta-D-phosphogalactoside galactohydrolase; phospho-beta-D-galactosidase; 6-phospho-beta-D-galactosidase
Class: Hydrolases > Glycosidases > Hydrolysing O-glycosyl compounds